A mathematical model


Rules and equations
- d(V_membrane)/dt = (-(i_Na + i_Ca_T + i_Ca_L + i_K + i_f + i_B + i_NaK + i_NaCa + i_Ca_P)) / Cm
- d(m)/dt = (m_infinity - m) / tau_m
- d(h1)/dt = (h1_infinity - h1) / tau_h1
- d(h2)/dt = (h2_infinity - h2) / tau_h2
- d(d_L)/dt = (d_L_infinity - d_L) / tau_d_L
- d(f_L)/dt = (f_L_infinity - f_L) / tau_f_L
- d(d_T)/dt = (d_T_infinity - d_T) / tau_d_T
- d(f_T)/dt = (f_T_infinity - f_T) / tau_f_T
- d(P_a)/dt = (P_a_infinity - P_a) / tau_P_a
- d(P_i)/dt = alpha_P_i * (1 - P_i) - beta_P_i * P_i
- d(y)/dt = (y_infinity - y) / tau_y
- d(Ca_Calmod)/dt = 1 * phi_C
- d(Ca_Trop)/dt = 1 * phi_TC
- d(Ca_Mg_Trop)/dt = 1 * phi_TMgC
- d(Mg_Mg_Trop)/dt = 1 * phi_TMgM
- d(Na_i)/dt = (-(3 * i_NaK + 3 * i_NaCa + i_B_Na + i_f_Na + i_Na)) / (F * V_i)
- d(K_i)/dt = (2 * i_NaK - (i_K + i_f_K + i_B_K)) / (F * V_i)
- d(Ca_i)/dt = (2 * i_NaCa + i_rel - (i_Ca_L + i_Ca_T + i_Ca_P + i_B_Ca + i_up)) / (2 * V_i * F) - phi_B * 1
- d(Na_c)/dt = (Na_b - Na_c) / tau_p + (i_Na + 3 * i_NaCa + 3 * i_NaK + i_B_Na + i_f_Na) / (F * V_c)
- d(K_c)/dt = (K_b - K_c) / tau_p + (i_K + i_B_K + i_f_K - 2 * i_NaK) / (F * V_c)
- d(Ca_c)/dt = (Ca_b - Ca_c) / tau_p + ((-2) * i_NaCa + i_Ca_L + i_Ca_T + i_Ca_P + i_B_Ca) / (2 * F * V_c)
- d(Ca_Calse)/dt = 1 * phi_Calse
- d(F1)/dt = 0.96 * F3 - r_act * F1
- d(F2)/dt = r_act * F1 - r_inact * F2
- d(F3)/dt = r_inact * F2 - 0.96 * F3
- d(Ca_up)/dt = (i_up - i_tr) / (2 * V_up * F)
- d(Ca_rel)/dt = (i_tr - i_rel) / (2 * V_rel * F) - 11.48 * phi_Calse
- i_Na = P_Na * m^3 * h1 * h2 * Na_c * V_membrane * F^2 / (R * T) * (exp((V_membrane - E_Na) * F / (R * T)) - 1) / (exp(V_membrane * F / (R * T)) - 1)
- alpha_m = (-824) * (V_sodium_current_m_gate + 51.9) / (exp((V_sodium_current_m_gate + 51.9) / (-8.9)) - 1)
- beta_m = 32960 * exp((V_sodium_current_m_gate + 51.9) / (-8.9))
- m_infinity = alpha_m / (alpha_m + beta_m)
- tau_m = 1 / (alpha_m + beta_m) + 1.5e-05
- alpha_h1 = 165 * exp((V_sodium_current_h_gate + 101.3) / (-12.6))
- beta_h1 = 12360 / (320 * exp((V_sodium_current_h_gate + 101.3) / (-12.6)) + 1)
- h1_infinity = alpha_h1 / (alpha_h1 + beta_h1)
- tau_h1 = 1 / (alpha_h1 + beta_h1)
- h2_infinity = h1_infinity
- tau_h2 = 20 * tau_h1
- i_Ca_L = g_Ca_L * (f_L * d_L + 0.095 * d_L_infinity) * (V_membrane - E_Ca_L)
- alpha_d_L = (-28.39) * (V_L_type_Ca_channel_d_gate + 35) / (exp((V_L_type_Ca_channel_d_gate + 35) / (-2.5)) - 1) + (-84.9) * V_L_type_Ca_channel_d_gate / (exp((-0.208) * V_L_type_Ca_channel_d_gate) - 1)
- beta_d_L = 11.43 * (V_L_type_Ca_channel_d_gate - 5) / (exp(0.4 * (V_L_type_Ca_channel_d_gate - 5)) - 1)
- tau_d_L = 1 / (alpha_d_L + beta_d_L)
- d_L_infinity = 1 / (1 + exp((V_L_type_Ca_channel_d_gate + 14.1) / (-6)))
- alpha_f_L = 3.75 * (V_L_type_Ca_channel_f_gate + 28) / (exp((V_L_type_Ca_channel_f_gate + 28) / 4) - 1)
- beta_f_L = 30 / (1 + exp((V_L_type_Ca_channel_f_gate + 28) / (-4)))
- tau_f_L = 1 / (alpha_f_L + beta_f_L)
- f_L_infinity = 1 / (1 + exp((V_L_type_Ca_channel_f_gate + 30) / 5))
- i_Ca_T = g_Ca_T * d_T * f_T * (V_membrane - E_Ca_T)
- alpha_d_T = 1068 * exp((V_T_type_Ca_channel_d_gate + 26.3) / 30)
- beta_d_T = 1068 * exp((V_T_type_Ca_channel_d_gate + 26.3) / (-30))
- tau_d_T = 1 / (alpha_d_T + beta_d_T)
- d_T_infinity = 1 / (1 + exp((V_T_type_Ca_channel_d_gate + 26.3) / (-6)))
- alpha_f_T = 15.3 * exp((V_T_type_Ca_channel_f_gate + 61.7) / (-83.3))
- beta_f_T = 15 * exp((V_T_type_Ca_channel_f_gate + 61.7) / 15.38)
- tau_f_T = 1 / (alpha_f_T + beta_f_T)
- f_T_infinity = 1 / (1 + exp((V_T_type_Ca_channel_f_gate + 61.7) / 5.6))
- g_K = 0.00693 * (K_b / 1)^0.59
- i_K = g_K * P_a * P_i * (V_membrane - E_K)
- P_a_infinity = 1 / (1 + exp((V_delayed_rectifying_potassium_current_P_a_gate + 5.1) / (-7.4)))
- tau_P_a = 1 / (17 * exp(0.0398 * V_delayed_rectifying_potassium_current_P_a_gate) + 2.11 * exp((-0.051) * V_delayed_rectifying_potassium_current_P_a_gate))
- alpha_P_i = 100 * exp((-0.0183) * V_delayed_rectifying_potassium_current_P_i_gate)
- beta_P_i = 656 * exp(0.00942 * V_delayed_rectifying_potassium_current_P_i_gate)
- i_B_Na = g_B_Na * (V_membrane - E_Na)
- i_B_Ca = g_B_Ca * (V_membrane - E_Ca)
- i_B_K = g_B_K * (V_membrane - E_K)
- i_B = i_B_Na + i_B_Ca + i_B_K
- i_f_Na = g_f_Na * y^2 * (V_membrane - 75)
- i_f_K = g_f_K * y^2 * (V_membrane + 85)
- i_f = i_f_Na + i_f_K
- y_infinity = 1 / (1 + exp((V_hyperpolarisation_activated_current_y_gate + 72.2) / 9))
- tau_y = 1 / (1.6483 * exp((V_hyperpolarisation_activated_current_y_gate + 54.06) / (-24.33)) + 14.0106 / (0.7 + exp((V_hyperpolarisation_activated_current_y_gate + 60) / (-5.5))))
- i_NaK = i_NaK_max * (Na_i / (K_m_Na + Na_i))^3 * (K_c / (K_m_K + K_c))^2 * 1.6 / (1.5 + exp((V_membrane + 60) / (-40)))
- i_Ca_P = i_Ca_P_max * Ca_i / (Ca_i + 0.0004)
- i_NaCa = K_NaCa * (Na_i^3 * Ca_c * exp(0.03743 * V_membrane * gamma) - Na_c^3 * Ca_i * exp(0.03743 * V_membrane * (gamma - 1))) / (1 + d_NaCa * (Ca_i * Na_c^3 + Ca_c * Na_i^3))
- V_i = 0.465 * Vol
- phi_C = 129000 * Ca_i * (1 - 1 * Ca_Calmod) - 307 * Ca_Calmod
- phi_TC = 50500 * Ca_i * (1 - Ca_Trop * 1) - 252 * Ca_Trop
- phi_TMgC = 129000 * Ca_i * (1 - 1 * (Ca_Mg_Trop + Mg_Mg_Trop)) - 4.25 * Ca_Mg_Trop
- phi_TMgM = 1290 * Mg_i * (1 - 1 * (Ca_Mg_Trop + Mg_Mg_Trop)) - 429 * Mg_Mg_Trop
- F_C = 0.09 * phi_C
- F_TC = 0.031 * phi_TC
- F_TMgC = 0.062 * phi_TMgC
- phi_B = F_C + F_TC + F_TMgC
- V_c = 0.136 * Vol
- V_up = 0.01166 * V_i
- V_rel = 0.001296 * V_i
- K1 = k_cyca * k_xcs / k_SRCa
- K2 = Ca_i + Ca_up * K1 / 1 + k_cyca * k_xcs / 1 + k_cyca
- r_act = 240 * exp((V_membrane - 40) * 0.08) + 240 * (Ca_i / (Ca_i + k_rel))^4
- r_inact = 40 + 240 * (Ca_i / (Ca_i + k_rel))^4
- phi_Calse = 770 * Ca_rel * (1 - Ca_Calse) - 641 * Ca_Calse
- i_rel = alpha_rel * (F2 / (F2 + 0.25))^2 * Ca_rel
- i_tr = (Ca_up - Ca_rel) * 2 * F * V_up / 0.06418
- i_up = (alpha_up * Ca_i - beta_up * Ca_up * K1 / 1) / K2
- E_Na = R * T / F * ln(Na_c / Na_i)
- E_K = R * T / F * ln(K_c / K_i)
- E_Ca = 0.5 * R * T / F * ln(Ca_c / Ca_i)

Parameters
V_membrane (V) = -49.541 millivolt; R = 8314.47 joule per kilomole kelvin; T = 310 kelvin; F = 96485.3 coulomb per mole; Cm = 5.5e-05 microF; P_Na = 0.00344 ml per second; m = 0.250113; V_sodium_current_m_gate (V) millivolt; time_sodium_current_m_gate (time) second; h1 = 0.0013869; h2 = 0.00206546; V_sodium_current_h_gate (V) millivolt
time_sodium_current_h_gate (time) second; g_Ca_L = 0.02115 microS; E_Ca_L = 46.4 millivolt; d_L = 0.00257277; V_L_type_Ca_channel_d_gate (V) millivolt; time_L_type_Ca_channel_d_gate (time) second; f_L = 0.98651; V_L_type_Ca_channel_f_gate (V) millivolt; time_L_type_Ca_channel_f_gate (time) second; g_Ca_T = 0.02521 microS; E_Ca_T = 45 millivolt; d_T = 0.0201211
V_T_type_Ca_channel_d_gate (V) millivolt; time_T_type_Ca_channel_d_gate (time) second; f_T = 0.194511; V_T_type_Ca_channel_f_gate (V) millivolt; time_T_type_Ca_channel_f_gate (time) second; P_a = 0.0230228; V_delayed_rectifying_potassium_current_P_a_gate (V) millivolt; time_delayed_rectifying_potassium_current_P_a_gate (time) second; P_i = 0.377773; V_delayed_rectifying_potassium_current_P_i_gate (V) millivolt; time_delayed_rectifying_potassium_current_P_i_gate (time) second; g_B_Na = 0.00016 microS
g_B_Ca = 3.64e-05 microS; g_B_K = 6.94e-05 microS; g_f_Na = 0.0067478 microS; g_f_K = 0.0128821 microS; y = 0.0922778; V_hyperpolarisation_activated_current_y_gate (V) millivolt; time_hyperpolarisation_activated_current_y_gate (time) second; K_m_Na = 5.46 millimolar; K_m_K = 0.621 millimolar; i_NaK_max = 0.2192 nanoA; i_Ca_P_max = 0.02869 nanoA; K_NaCa = 1.248e-05 nanoA per nanomolar 4
d_NaCa = 0.0001 millimolar 4; gamma = 0.5; Na_i = 9.70162 millimolar; Ca_i = 0.000378702 millimolar; K_i = 140.735 millimolar; Ca_Calmod = 0.141168 millimolar; Ca_Trop = 0.073314 millimolar; Ca_Mg_Trop = 0.761855 millimolar; Mg_Mg_Trop = 0.209705 millimolar; Mg_i = 2.5 millimolar; Na_c = 139.999 millimolar; Ca_c = 2.00474 millimolar
K_c = 5.38901 millimolar; K_b = 5.4 millimolar; Na_b = 140 millimolar; Ca_b = 2 millimolar; Vol = 3.497e-06 mm cubed; tau_p = 0.01 second; Ca_up = 16.9531 millimolar; alpha_up = 0.08 nanoA; beta_up = 0.072 nanoA; Ca_rel = 16.8502 millimolar; alpha_rel = 0.5 nanoA per millimolar; k_cyca = 5e-05 millimolar
k_xcs = 0.9 millimolar; k_SRCa = 22 millimolar; k_rel = 0.004 millimolar; Ca_Calse = 0.952873 millimolar; F1 = 0.113325; F2 = 0.000759421; F3 = 0.885915

This is Demir1994_SinoatrialNode (BioModels MODEL0912887467).

Publication: PMID 8166247

This a model from the article:
A mathematical model of a rabbit sinoatrial node cell.
Demir SS, Clark JW, Murphey CR, Giles WR. Am J Physiol 1994 Mar;266(3 Pt 1):C832-52 8166247 ,
Abstract:
A mathematical model for the electrophysiological responses of a rabbit sinoatrial node cell that is based on whole cell recordings from enzymatically isolated single pacemaker cells at 37 degrees C has been developed. The ion channels, Na(+)-K+ and Ca2+ pumps, and Na(+)-Ca2+ exchanger in the surface membrane (sarcolemma) are described using equations for these known currents in mammalian pacemaker cells. The extracellular environment is treated as a diffusion-limited space, and the myoplasm contains Ca(2+)-binding proteins (calmodulin and troponin). Original features of this model include 1) new equations for the hyperpolarization-activated inward current, 2) assessment of the role of the transient-type Ca2+ current during pacemaker depolarization, 3) inclusion of an Na+ current based on recent experimental data, and 4) demonstration of the possible influence of pump and exchanger currents and background currents on the pacemaker rate. This model provides acceptable fits to voltage-clamp and action potential data and can be used to seek biophysically based explanations of the electrophysiological activity in the rabbit sinoatrial node cell.
This model was taken from the CellML repository and automatically converted to SBML.
The original model was: Demir SS, Clark JW, Murphey CR, Giles WR. (1994) - version01
The original CellML model was created by:
Lloyd, Catherine, May
The University of Auckland
The Bioengineering Institute